Kinetic measurements of one enzymatic reaction
Saccharomonospora viridis: cutinase (EC 3.1.1.74), Cut190 (W0TJ64). Source: A novel Ca²⁺-activated, thermostabilized polyesterase capable of hydrolyzing polyethylene terephthalate from Saccharomonospora viridis AHK190 (PMID 24929560).
  - forward direction; activated by Ca2+
  values for mutant S226P/R228S His6-tagged, pH 8.2, 37.0 °C: Km(Poly(butylene succinate-co-adipate)) 4e-05 M, Km(Poly(butylene succinate-co-adipate)) 0.0108 M, kcat(Poly(butylene succinate-co-adipate)) 8 s^-1, kcat/Km(Poly(butylene succinate-co-adipate)) 2e+05 M^-1 s^-1, kcat/Km(Poly(butylene succinate-co-adipate)) 740 M^-1 s^-1
Saccharomonospora viridis: cutinase (EC 3.1.1.74), Cut190 (W0TJ64). Source: Enzymatic hydrolysis of PET: functional roles of three Ca2+ ions bound to a cutinase-like enzyme, Cut190*, and its engineering for improved activity (PMID 30250976).
  - forward direction; activated by Ca2+
  - forward direction
  values for mutant S226P/R228S, pH 8.2, 37.0 °C: Km(Poly(butylene succinate-co-adipate)) 8.9e-05 M, kcat(Poly(butylene succinate-co-adipate)) 27 s^-1, kcat/Km(Poly(butylene succinate-co-adipate)) 3.08e+05 M^-1 s^-1
  values for mutant S226P/R228S/Q138A, pH 8.2, 37.0 °C: Km(Poly(butylene succinate-co-adipate)) 4.8e-05 M, kcat(Poly(butylene succinate-co-adipate)) 64 s^-1, kcat/Km(Poly(butylene succinate-co-adipate)) 1.34e+06 M^-1 s^-1
  values for mutant S226P/R228S/A78S, pH 8.2, 37.0 °C: Km(Poly(butylene succinate-co-adipate)) 0.00012 M, Km(Poly(butylene succinate-co-adipate)) 3e-05 M, kcat(Poly(butylene succinate-co-adipate)) 151 s^-1, kcat(Poly(butylene succinate-co-adipate)) 8 s^-1, kcat/Km(Poly(butylene succinate-co-adipate)) 1.26e+06 M^-1 s^-1, kcat/Km(Poly(butylene succinate-co-adipate)) 2.68e+05 M^-1 s^-1
  values for mutant S226P/R228S/D250C-E296C, pH 8.2, 37.0 °C: Km(Poly(butylene succinate-co-adipate)) 0.00015 M, kcat(Poly(butylene succinate-co-adipate)) 50 s^-1, kcat/Km(Poly(butylene succinate-co-adipate)) 3.34e+05 M^-1 s^-1
  values for mutant S226P/R228S/Q138A/D250C-E296C, pH 8.2, 37.0 °C: Km(Poly(butylene succinate-co-adipate)) 0.00039 M, kcat(Poly(butylene succinate-co-adipate)) 150 s^-1, kcat/Km(Poly(butylene succinate-co-adipate)) 3.85e+05 M^-1 s^-1
  values for mutant S226P/R228S/Q138A/D250C-E296C/E220R, pH 8.2, 37.0 °C: Km(Poly(butylene succinate-co-adipate)) 0.00048 M, kcat(Poly(butylene succinate-co-adipate)) 150 s^-1, kcat/Km(Poly(butylene succinate-co-adipate)) 3.13e+05 M^-1 s^-1
  values for mutant S226P/R228S/Q138A/D250C-E296C/E220R-G251D, pH 8.2, 37.0 °C: Km(Poly(butylene succinate-co-adipate)) 0.00018 M, kcat(Poly(butylene succinate-co-adipate)) 75 s^-1, kcat/Km(Poly(butylene succinate-co-adipate)) 4.17e+05 M^-1 s^-1
  values for mutant S226P/R228S/Q138A/D250C-E296C/Q123H/N202H, pH 8.2, 37.0 °C: Km(Poly(butylene succinate-co-adipate)) 0.00032 M, kcat(Poly(butylene succinate-co-adipate)) 100 s^-1, kcat/Km(Poly(butylene succinate-co-adipate)) 3.13e+05 M^-1 s^-1
  values for mutant S226P/R228S/Q138A/D250C-E296C/E220R-G251D/Q123H/N202H, pH 8.2, 37.0 °C: Km(Poly(butylene succinate-co-adipate)) 0.00017 M, kcat(Poly(butylene succinate-co-adipate)) 60 s^-1, kcat/Km(Poly(butylene succinate-co-adipate)) 3.53e+05 M^-1 s^-1
  values for mutant S226P/R228S/E184R, pH 8.2, 37.0 °C: Km(Poly(butylene succinate-co-adipate)) 0.00017 M, Km(Poly(butylene succinate-co-adipate)) 9.6e-05 M, kcat(Poly(butylene succinate-co-adipate)) 60 s^-1, kcat(Poly(butylene succinate-co-adipate)) 38 s^-1, kcat/Km(Poly(butylene succinate-co-adipate)) 3.53e+05 M^-1 s^-1, kcat/Km(Poly(butylene succinate-co-adipate)) 3.95e+05 M^-1 s^-1
  values for mutant S226P/R228S/Q110E, pH 8.2, 37.0 °C: Km(Poly(butylene succinate-co-adipate)) 7e-05 M, kcat(Poly(butylene succinate-co-adipate)) 27 s^-1, kcat/Km(Poly(butylene succinate-co-adipate)) 3.9e+05 M^-1 s^-1
  values for mutant S226P/R228S/N133D, pH 8.2, 37.0 °C: Km(Poly(butylene succinate-co-adipate)) 7.9e-05 M, kcat(Poly(butylene succinate-co-adipate)) 25 s^-1, kcat/Km(Poly(butylene succinate-co-adipate)) 3.17e+05 M^-1 s^-1
  values for mutant S226P/R228S/Q141E, pH 8.2, 37.0 °C: Km(Poly(butylene succinate-co-adipate)) 0.00011 M, kcat(Poly(butylene succinate-co-adipate)) 50 s^-1, kcat/Km(Poly(butylene succinate-co-adipate)) 4.56e+05 M^-1 s^-1
  values for mutant S226P/R228S/Q138A/Q141E, pH 8.2, 37.0 °C: Km(Poly(butylene succinate-co-adipate)) 4.5e-05 M, kcat(Poly(butylene succinate-co-adipate)) 19 s^-1, kcat/Km(Poly(butylene succinate-co-adipate)) 4.27e+05 M^-1 s^-1
  values for mutant S226P/R228S/N168D, pH 8.2, 37.0 °C: Km(Poly(butylene succinate-co-adipate)) 9.1e-05 M, kcat(Poly(butylene succinate-co-adipate)) 30 s^-1, kcat/Km(Poly(butylene succinate-co-adipate)) 3.3e+05 M^-1 s^-1
  values for mutant S226P/R228S/N168A, pH 8.2, 37.0 °C: Km(Poly(butylene succinate-co-adipate)) 0.0001 M, kcat(Poly(butylene succinate-co-adipate)) 43 s^-1, kcat/Km(Poly(butylene succinate-co-adipate)) 4.3e+05 M^-1 s^-1
  values for mutant S226P/R228S/Q209E, pH 8.2, 37.0 °C: Km(Poly(butylene succinate-co-adipate)) 0.0002 M, kcat(Poly(butylene succinate-co-adipate)) 75 s^-1, kcat/Km(Poly(butylene succinate-co-adipate)) 3.77e+05 M^-1 s^-1
  values for mutant S226P/R228S/Q123H, pH 8.2, 37.0 °C: Km(Poly(butylene succinate-co-adipate)) 0.00014 M, kcat(Poly(butylene succinate-co-adipate)) 61 s^-1, kcat/Km(Poly(butylene succinate-co-adipate)) 4.35e+05 M^-1 s^-1
  values for mutant S226P/R228S/N202H, pH 8.2, 37.0 °C: Km(Poly(butylene succinate-co-adipate)) 0.00016 M, kcat(Poly(butylene succinate-co-adipate)) 60 s^-1, kcat/Km(Poly(butylene succinate-co-adipate)) 3.75e+05 M^-1 s^-1

Reaction: H2O + Poly(butylene succinate-co-adipate) <-> Unknown (SABIO-RK)